Pathway figure: Comprehensive strategies for paclitaxel production: insights from plant cell culture, endophytic microorganisms, and synthetic biology
Paper: Comprehensive strategies for paclitaxel production: insights from plant cell culture, endophytic microorganisms, and synthetic biology. Jia-Yuan Yin, et al. Hortic Res. 2025 Mar;12(3). PMC11890030, F3
Possible Homo sapiens genes, matched automatically to the figure's text: KLHL27, MYB, ERF, MYC, PAM

Caption: The proposed biosynthetic pathway of Taxol and known transcriptional regulatory networks
